MNXR106182: Resistance-Nodulation-Cell Division (RND)

Reaction: hydrogencarbonate (MNXM1094693) [side 1] + 2,4-dinitrophenyl-S-glutathione (MNXM1101886) [side 1] + prostaglandin E1 (MNXM730388) [side 2] = hydrogencarbonate (MNXM1094693) [side 2] + 2,4-dinitrophenyl-S-glutathione (MNXM1101886) [side 2] + prostaglandin E1 (MNXM730388) [side 1]
Mass and charge balanced. Transport between compartments.
Compounds:
- hydrogencarbonate (MNXM1094693; chebi:17544), CHO3, charge -1, SMILES [H]OC(=O)[O-]
- 2,4-dinitrophenyl-S-glutathione (MNXM1101886; chebi:133977), C16H18N5O10S, charge -1, SMILES [NH3+][C@@H](CCC(=O)N[C@@H](CSC1=C([N+](=O)[O-])C=C([N+](=O)[O-])C=C1)C(=O)NCC(=O)[O-])C(=O)[O-]
- prostaglandin E1 (MNXM730388; chebi:57397), C20H33O5, charge -1, SMILES CCCCC[C@H](O)/C=C/[C@H]1[C@H](O)CC(=O)[C@@H]1CCCCCCC(=O)[O-]
EC numbers: 2.A.60.1.5

The same reaction in each source database:
- BiGG r2285 (Resistance-Nodulation-Cell Division (RND)): Bicarbonate [extracellular] + Prostaglandin E1 [cytosol] + S-glutathionyl-2-4-dinitrobenzene [extracellular] = Bicarbonate [cytosol] + Prostaglandin E1 [extracellular] + S-glutathionyl-2-4-dinitrobenzene [cytosol]
- VMH r2285: Bicarbonate [cytosol] + prostaglandin E1(1-) [extracellular] + 1-(S-Glutathionyl)-2,4-Dinitrobenzene [cytosol] => Bicarbonate [extracellular] + prostaglandin E1(1-) [cytosol] + 1-(S-Glutathionyl)-2,4-Dinitrobenzene [extracellular]
